Schematic model of HPV-driven carcinogenesis
Involvement of Human Papillomaviruses in Cervical Cancer. Xuelian Wang, et al. Front Microbiol. 2018;9:2896. PMC6279876, F4

Schematic model of HPV-driven carcinogenesis. (A) A multistep molecular mechanism of host-viral interaction (). The initial outcome of carcinogenesis is modulated by both viral (high-risk versus low-risk HPV types, HPV integration) and host factors (inflammatory response, oxidative stress). Inflammatory response upon initial infection such as IFN response plays role in reducing episomal HPV resulting clearance of infection. Integration of HPV is (initiated with DNA damage. The IFN induced loss of episomal HPV and down-regulation of E2 leads to the selection of cells with integrated HPV genomes expressing higher levels of E6 and E7. Once the early genes E6 and E7 are expressed, TLR9 down regulated and IFN response impaired, resulting a conducive milieu for immune evasion and persistent infection. Up regulation of E6/E7 increases genetic instability and chromosomal rearrangements that increase the risk of integration. Overexpression of E6/E7 leads to deregulation of the cell cycle via p53 and Rb degradation, deregulation of oncogenes and miRNAs expression. Epigenetic and genetic modification in viral and host genome leads to the deregulation of E6 and E7 oncogenes, and host tumor suppressor genes that lead to carcinogenesis. Oxidative modification of TFs also leads to altered gene expression and carcinogenesis. (B) Schematic model of the interaction between microRNAs and factors involved in malignant transformation caused by HPVE6 and E7 expression in cervical cancer cell (). E6 disrupts the expression of miR-23b, miR-218, and miR-34a via p53 degradation and their expression is transactivated by the binding of p53 to consensus sites in the promoter regions, affecting the expression of cell cycle regulators, such as E2, cyclin D1, CDK4, CDK6, E2F1, E2F3, E2F5, Bcl-2, SIRT1, p18, uPA, and LAMBD3. In the overexpression of miR-15/16 cluster byE7, E2F1 transactivates the c-Myb expression and represses the c-Myc expression, and then the microRNA cluster regulation is controlled by binding of c-Myc or c-Myb to promoter region of microRNA cluster. The increased expression of miR-15a/miR-16-1 induces the inhibition of cell proliferation, survival, and invasion. The down regulation of miR-203 by E7 is mediated by MAPK/PKC pathway.)

Text mining of the figure suggests these Homo sapiens genes: E2F1, CDK4, E2F3, SIRT1, CDK6
